Relations of Homo sapiens VEZF1 in Comparative Toxicogenomics Database, through Pathway Commons
Pathway Commons computed the links between genes from records about chemicals. Many just mean that two genes share a chemical or a treatment in the cited papers.

VEZF1 has its expression controlled by INS [PMID 28628672].
VEZF1 has its state changed by OGA.
VEZF1 is affected by 3-isobutyl-1-methyl-7H-xanthine [PMID 28628672]; CGP 52608 [PMID 28238834]; Lactic Acid [PMID 30851411]; N(alpha)-methyl-L-tryptophan [PMID 31054353]; Vincristine [PMID 23649840]; Vitamin E [PMID 19244175]; aflatoxin B1 [PMID 27153756]; all-trans-retinoic acid [PMID 15498508, 20488242, 23724009]; aristolochic acid A [PMID 33212167]; atrazine [PMID 22378314]; benzo[a]pyrene diol epoxide I [PMID 19150397, 20018196]; bis(2-ethylhexyl) phthalate [PMID 31163220]; bisphenol F [PMID 28628672, 31601247]; butanal [PMID 26079696]; cadmium atom [PMID 35301059]; cadmium dichloride [PMID 12160620, 12760830, 33453195]; copper(II) sulfate [PMID 19549813]; cytarabine [PMID 19194470]; dexamethasone [PMID 28628672]; doxorubicin [PMID 29803840]; enzyme inhibitor [PMID 23301498]; formaldehyde [PMID 20655997, 23649840]; fulvestrant [PMID 31601247]; indometacin [PMID 28628672]; leflunomide [PMID 28988120].
VEZF1 is affected by menadione [PMID 20044591]; methyl methanesulfonate [PMID 23649840]; nickel subsulfide [PMID 12760830]; ozone [PMID 35430440]; paracetamol [PMID 22230336]; sodium arsenite [PMID 28595984, 34032870]; sodium dichromate [PMID 12760830]; tamibarotene [PMID 15498508]; valproic acid [PMID 23179753].
VEZF1 is in a complex with RORA.